EC 3.1.13.2: exoribonuclease H (BRENDA) (part 4 of 5)
Reaction: 3'-end directed exonucleolytic cleavage of viral RNA-DNA hybrid

Roquebert, B.; Marcelin, A.G. The involvement of HIV-1 RNAse H in resistance to nucleoside analogues (2008), J. Antimicrob. Chemother., 61, 973-975.
Organisms: Human immunodeficiency virus 1
Natural substrates and products: RNAse H is implicated in catalysing the degradation of the RNA strand during conversion of the viral genome into double-stranded DNA
Inhibitors (-): resistance to nucleoside reverse transcriptase inhibitors
Variants: D549N (have remarkable effects on viral replication by reducing the level of RNAse H activity); D549N (site-directed mutagenesis, leads to a slowing down in the degradation of the RNA strand, decreases the frequency of reverse transcriptase template-switching by 2fold); E478Q (have remarkable effects on viral replication by reducing the level of RNAse H activity); H539N (site-directed mutagenesis, leads to a slowing down in the degradation of the RNA strand, decreases the frequency of reverse transcriptase template-switching by 2fold); K476A (reduces the virus titre); K65R (nucleoside reverse transcriptase inhibitor resistance mutation); L74V (nucleoside reverse transcriptase inhibitor resistance mutation); M184I (nucleoside reverse transcriptase inhibitor resistance mutation); site-directed mutagenesis can affect the binding enzyme/substrate, resulting in a decrease in the RNAse H activity. Mutations in positions 448 and 505 have no effect on virus titre; N474A (reduces the virus titre); Q151N (nucleoside reverse transcriptase inhibitor resistance mutation); Q500A (reduces the virus titre); T473A (abolishes HIV-1 replication)
Names used: ribonuclease H (carboxy-terminal domain of reverse transcriptase from amino acid 427 to amino acid 560); RNase H

Yasukawa, K.; Mizuno, M.; Inouye, K. Characterization of Moloney murine leukaemia virus/avian myeloblastosis virus chimeric reverse transcriptases (2009), J. Biochem., 145, 315-324.
Organisms: Avian myeloblastosis virus, Moloney murine leukemia virus
Protein: gag-pol (P03355) [Moloney murine leukemia virus]
Natural substrates and products: RNase H activity is determined by measuring the [3H]oligo(rA) released from [3H]poly(rA)*p(dT)45 [Avian myeloblastosis virus, Moloney murine leukemia virus]
KM: Km value of Avian myeloblastosis virus reverse transcriptase (RNase H reaction) above 25 microM. KM-values for different Moloney murine leukaemia virus/Avian myeloblastosis virus chimeric reverse transcriptases with poly(rA)*p(dT)45 as a substrate: 0.013 mM for MRT-AF, 0.0070 mM for MRT-AP, 0.0089 mM for MRT-AT, and 0.0043 mM for MRT-AR [Avian myeloblastosis virus]; Km value of Moloney murine leukemia virus reverse transcriptase (RNase H reaction) above 25 microM. Km values for different Moloney murine leukemia virus/avian myeloblastosis virus chimeric reverse transcriptases with poly(rA)*p(dT)45 as a substrate: 0.013 mM for MRT-AF, 0.0070 mM for MRT-AP, 0.0089 mM for MRT-AT, and 0.0043 mM for MRT-AR [Moloney murine leukemia virus]
kcat: kcat value of Avian myeloblastosis virus reverse transcriptase (RNase H reaction) is above 0.025 s-1. The kcat values for different Moloney murine leukaemia virus/Avian myeloblastosis virus chimeric reverse transcriptases with poly(rA)*p(dT)45 as a substrate: 6.3 1/s for MRT-AF, 3.8 1/s for MRT-AP, 4.6 1/s for MRT-AT, and 2.4 1/s for MRT-AR [Avian myeloblastosis virus]; kcat value of Moloney murine leukemia virus reverse transcriptase (RNase H reaction) above 3 ms-1. The kcat values for different Moloney murine leukemia virus/avian myeloblastosis virus chimeric reverse transcriptases with poly(rA)*p(dT)45 as a substrate: 6.3 1/s for MRT-AF, 3.8 1/s for MRT-AP, 4.6 1/s for MRT-AT, and 2.4 1/s for MRT-AR [Moloney murine leukemia virus]
Specific activity: specific activity of Avian myeloblastosis virus reverse transcriptase at 37°C is 192000 U/mg RNase H, specific activity of the Moloney murine leukaemia virus/Avian myeloblastosis virus chimeric reverse transcriptases: MRT-AF = 10000 U/mg RNase H, MRT-AP U/mg = 10000 U/mg RNase H, MRT-AT U/mg = 13000 U/mg RNase H, and MRT-AR U/mg = 11000 U/mg RNase H. One unit (U) is defined as the amount which produces 1 pmol oligo(rA) (the amount is expressed as that of the total nucleotide) of 10%(w/v) trichloroacetic acid-soluble RNA in 20 min [Avian myeloblastosis virus]; specific activity of Moloney murine leukemia virus reverse transcriptase at 37°C is 53000 U/mg RNase H, specific activity of the MRT-D224A mutant = 42000 U/mg RNase H, specific activity of the Moloney murine leukemia virus/avian myeloblastosis virus chimeric reverse transcriptases: MRT-AF = 10000 U/mg RNase H, MRT-AP U/mg = 10000 U/mg RNase H, MRT-AT U/mg = 13000 U/mg RNase H, and MRT-AR U/mg = 11000 U/mg RNase H. One unit (U) is defined as the amount which produces 1 pmol oligo(rA) (the amount is expressed as that of the total nucleotide) of 10%(w/v) TCA-soluble RNA in 20 min [Moloney murine leukemia virus]
Variants: D224A (two Moloney murine leukemia virus reverse transcriptase variants (named MRT-D224A and MRT-D524A) as a negative control, in which the catalytically important residue for the reverse transcription activity, Asp224 and that for the RNase H activity, Asp524, are substituted with Ala, respectively) [Moloney murine leukemia virus]; D524A (two Moloney murine leukemia virus reverse transcriptase variants (named MRT-D224A and MRT-D524A) as a negative control, in which the catalytically important residue for the reverse transcription activity, Asp224 and that for the RNase H activity, Asp524, are substituted with Ala, respectively) [Moloney murine leukemia virus]; design of four Moloney murine leukaemia virus/Avian myeloblastosis virus chimeric reverse transcriptases (named MRT-AF, MRT-AP, MRT-AT and MRT-AR) [Avian myeloblastosis virus]; design of four Moloney murine leukemia virus/avian myeloblastosis virus chimeric reverse transcriptases (named MRT-AF, MRT-AP, MRT-AT and MRT-AR) [Moloney murine leukemia virus]
Molecular weight: single band with a molecular mass of 75 kDa for Moloney murine leukemia virus reverse transcriptase and the mutants MRT-D224A and MRT-D524A, SDS-PAGE. Major single bands with molecular masses in the range of 65-73 kDa, each corresponding to their calculated molecular masses (70203, 71342, 71973 and 66387 Da), respectively, for the Moloney murine leukemia virus/avian myeloblastosis virus chimeric reverse transcriptases (MRT-AF, MRT-AP, MRT-AT, and MRT-AR) [Moloney murine leukemia virus]; two bands with molecular masses of 95 kDa and 63 kDa for Avian myeloblastosis virus reverse transcriptase (purified from Avian myeloblastosis virus), SDS-PAGE. Major single bands with molecular masses in the range of 65-73 kDa, each corresponding to their calculated molecular masses (70203, 71342, 71973 and 66387 Da), respectively, for the Moloney murine leukaemia virus/Avian myeloblastosis virus chimeric reverse transcriptases (MRT-AF, MRT-AP, MRT-AT, and MRT-AR) [Avian myeloblastosis virus]
Temperature optimum: Avian myeloblastosis virus reverse transcriptase shows a curve with the optimal temperature range of around 44-50°C [Avian myeloblastosis virus]; 44-50 °C (Moloney murine leukemia virus reverse transcriptase shows a curve with the optimal temperature range of around 44-50°C) [Moloney murine leukemia virus]
Temperature range: RNase H activities of Moloney murine leukemia virus reverse transcriptase and the chimeric reverse transcriptases at various temperatures ranging 30-60°C [Moloney murine leukemia virus]; 44-50 °C (RNase H activities of Avian myeloblastosis virus reverse transcriptase and the chimeric reverse transcriptases at various temperatures ranging 30-60°C) [Avian myeloblastosis virus]
Thermal stability: all chimeric reverse transcriptases are more thermally stable than Avian myeloblastosis virus reverse transcriptase in the RNase H reaction [Avian myeloblastosis virus]; all chimeric reverse transcriptases are more thermally stable than Moloney murine leukemia virus reverse transcriptase in the RNase H reaction [Moloney murine leukemia virus]
Cloning: expressed in Escherichia coli [Avian myeloblastosis virus, Moloney murine leukemia virus]
Names used: RNase H (domain of reverse transcriptase) [Avian myeloblastosis virus, Moloney murine leukemia virus]

Ehteshami, M.; Beilhartz, G.L.; Scarth, B.J.; Tchesnokov, E.P.; McCormick, S.; Wynhoven, B.; Harrigan, P.R.; Goette, M. Connection domain mutations N348I and A360V in HIV-1 reverse transcriptase enhance resistance to 3-azido-3-deoxythymidine through both RNase H-dependent and -independent mechanisms (2008), J. Biol. Chem., 283, 22222-22232.
Organisms: Human immunodeficiency virus 1
Substrates and products: DNA-RNA duplex + H2O -> (not stated)
Inhibitors (-): 3'-azido-3'-deoxythymidine
Variants: M41L/D67N/L210W/T215Y/A360V mutation decreases efficiency of RNase H cleavage and increases excision of AZT in the presence of the pyrophosphate donor ATP; M41L/D67N/L210W/T215Y/A360V/N348I/E478Q mutation decreases efficiency of RNase H cleavage and increases excision of AZT in the presence of the pyrophosphate donor ATP; M41L/D67N/L210W/T215Y/E478Q mutation decreases efficiency of RNase H cleavage and increases excision of AZT in the presence of the pyrophosphate donor ATP; M41L/D67N/L210W/T215Y/N348I mutation decreases efficiency of RNase H cleavage and increases excision of AZT in the presence of the pyrophosphate donor ATP; M41L/D67N/L210W/T215Y/N348I/A360V mutant accumulates transiently formed, shorter hybrids that can rebind to reverse transcriptase before the template is irreversibly degraded; TAMs refers to mutants that contain the following amino acid substitutions M41L/D67N/L210W/T215Y. Thymidine analogue-associated mutations (TAMs) in reverse transcriptase cause resistance to 3'-azido-3'-deoxythymidine (AZT) through excision of the incorporated monophosphate
Subunits: More heterodimeric HIV-1 reverse transcriptase (p66 and p51)
Purification: heterodimeric HIV-1 reverse transcriptase (p66 and p51) are expressed and purified
Names used: RNase H domain of HIV-1 reverse transcriptase

Billamboz, M.; Bailly, F.; Barreca, M.L.; De Luca, L.; Mouscadet, J.F.; Calmels, C.; Andreola, M.L.; Witvrouw, M.; Christ, F.; Debyser, Z.; Cotelle, P. Design, synthesis, and biological evaluation of a series of 2-hydroxyisoquinoline-1,3(2H,4H)-diones as dual inhibitors of human immunodeficiency virus type 1 integrase and the reverse transcriptase RNase H domain (2008), J. Med. Chem., 51, 7717-7730.
Organisms: Human immunodeficiency virus 1
Inhibitors (-): 2,7-dihydroxyisoquinoline-1,3(2H,4H)-dione; 2-(4-fluorophenyl)-N-(2-hydroxy-1,3-dioxo-1,2,3,4-tetrahydroisoquinolin-7-yl)acetamide; 2-hydroxy-7-(4-hydroxyphenyl)isoquinoline-1,3(2H,4H)-dione; 2-hydroxy-7-iodoisoquinoline-1,3(2H,4H)-dione; 2-hydroxy-7-nitroisoquinoline-1,3(2H,4H)-dione; 2-hydroxy-7-phenylisoquinoline-1,3(2H,4H)-dione; 2-hydroxy-7-[4-(trifluoromethyl)phenyl]isoquinoline-1,3(2H,4H)-dione; 2-hydroxyisoquinoline-1,3(2H,4H)-dione; 7-(3,4-dihydroxyphenyl)-2-hydroxyisoquinoline-1,3(2H,4H)-dione; 7-(4-fluorophenyl)-2-hydroxyisoquinoline-1,3(2H,4H)-dione; 7-bromo-2-hydroxyisoquinoline-1,3(2H,4H)-dione; 7-chloro-2-hydroxyisoquinoline-1,3(2H,4H)-dione; N-(2-hydroxy-1,3-dioxo-1,2,3,4-tetrahydroisoquinolin-7-yl)-2-phenylacetamide; N-(2-hydroxy-1,3-dioxo-1,2,3,4-tetrahydroisoquinolin-7-yl)-3-nitrobenzamide; N-(2-hydroxy-1,3-dioxo-1,2,3,4-tetrahydroisoquinolin-7-yl)-4-fluorobenzamide; N-(2-hydroxy-1,3-dioxo-1,2,3,4-tetrahydroisoquinolin-7-yl)acetamide; N-(2-hydroxy-1,3-dioxo-1,2,3,4-tetrahydroisoquinolin-7-yl)benzamide; N-(2-hydroxy-1,3-dioxo-1,2,3,4-tetrahydroisoquinolin-7-yl)pentanamide
IC50: IC50 value is higher than 96.00 microM for 7-bromo-2-hydroxyisoquinoline-1,3(2H,4H)-dione. IC50 value is higher than 80.0 microM for N-(2-hydroxy-1,3-dioxo-1,2,3,4-tetrahydroisoquinolin-7-yl)pentanamide, for 2-hydroxy-7-phenylisoquinoline-1,3(2H,4H)-dione, and for N-(2-hydroxy-1,3-dioxo-1,2,3,4-tetrahydroisoquinolin-7-yl)-2-phenylacetamide. pH 8.0, 37°C; 0.0057 mM for N-(2-hydroxy-1,3-dioxo-1,2,3,4-tetrahydroisoquinolin-7-yl)benzamide (pH 8.0, 37°C); 0.0059 mM for 2-hydroxyisoquinoline-1,3(2H,4H)-dione (pH 8.0, 37°C); 0.0066 mM for 7-(3,4-dihydroxyphenyl)-2-hydroxyisoquinoline-1,3(2H,4H)-dione (pH 8.0, 37°C); 0.0071 mM for N-(2-hydroxy-1,3-dioxo-1,2,3,4-tetrahydroisoquinolin-7-yl)-4-fluorobenzamide (pH 8.0, 37°C); 0.0072 mM for 2-hydroxy-7-(4-hydroxyphenyl)isoquinoline-1,3(2H,4H)-dione (pH 8.0, 37°C); 0.0107 mM for 2-hydroxy-7-[4-(trifluoromethyl)phenyl]isoquinoline-1,3(2H,4H)-dione (pH 8.0, 37°C); 0.0108 mM for N-(2-hydroxy-1,3-dioxo-1,2,3,4-tetrahydroisoquinolin-7-yl)-3-nitrobenzamide (pH 8.0, 37°C); 0.0222 mM for 7-(4-fluorophenyl)-2-hydroxyisoquinoline-1,3(2H,4H)-dione (pH 8.0, 37°C); 0.0289 mM for 7-chloro-2-hydroxyisoquinoline-1,3(2H,4H)-dione (pH 8.0, 37°C); 0.0353 mM for 2-(4-fluorophenyl)-N-(2-hydroxy-1,3-dioxo-1,2,3,4-tetrahydroisoquinolin-7-yl)acetamide (pH 8.0, 37°C); 0.0374 mM for 2,7-dihydroxyisoquinoline-1,3(2H,4H)-dione (pH 8.0, 37°C); 0.0407 mM for N-(2-hydroxy-1,3-dioxo-1,2,3,4-tetrahydroisoquinolin-7-yl)acetamide (pH 8.0, 37°C); 0.048 mM for 2-hydroxy-7-nitroisoquinoline-1,3(2H,4H)-dione (pH 8.0, 37°C); 0.058 mM for 2-hydroxy-7-iodoisoquinoline-1,3(2H,4H)-dione (pH 8.0, 37°C)
Names used: HIV-1 RT ribonuclease H; RNase H (reverse transcriptase RNase H domain)

Fuji, H.; Urano, E.; Futahashi, Y.; Hamatake, M.; Tatsumi, J.; Hoshino, T.; Morikawa, Y.; Yamamoto, N.; Komano, J. Derivatives of 5-nitrofuran-2-carboxylic acid carbamoyl methyl ester inhibit RNase H activity associated with HIV-1 reverse transcriptase (2009), J. Med. Chem., 52, 1380-1387.
Organisms: murine leukemia virus
Substrates and products: DNA-RNA duplex + H2O -> ?
Inhibitors (-): 5-nitrofuran-2-carboxylic acid adamantan-1-carbamoyl methyl ester (derivative of 5-nitrofuran-2-carboxylic acid carbamoyl methyl ester); 5-nitrofuran-2-carboxylic acid [[4-(4-bromophenyl)-thiazol-2-yl]-(tetrahydrofuran-2-ylmethyl)-carbamoyl] methyl ester (derivative of 5-nitrofuran-2-carboxylic acid carbamoyl methyl ester. 20-25 microM effectively inhibited HIV-1 replication)
IC50: 0.0084 mM for 5-nitrofuran-2-carboxylic acid adamantan-1-carbamoyl methyl ester (for murine leukemia virus reverse transcriptase, pH 7.8, 37°C); 0.0086 mM for 5-nitrofuran-2-carboxylic acid [[4-(4-bromophenyl)-thiazol-2-yl]-(tetrahydrofuran-2-ylmethyl)-carbamoyl] methyl ester (for murine leukemia virus reverse transcriptase)
Names used: RNase H

Sarafianos, S.G.; Marchand, B.; Das, K.; Himmel, D.M.; Parniak, M.A.; Hughes, S.H.; Arnold, E. Structure and function of HIV-1 reverse transcriptase: molecular mechanisms of polymerization and inhibition (2009), J. Mol. Biol., 385, 693-713.
Organisms: Human immunodeficiency virus 1
Natural substrates and products: cleaves RNA only if the RNA is part of an RNA/DNA duplex
Substrates and products: DNA-RNA hybrid + H2O -> ? (RNase H cleaves precisely one nucleotide from the tRNA/DNA junction, leaving a ribo-A on the 3' end of the viral minus-strand DNA); both of the enzymatic functions of reverse transcriptase, the DNA polymerase and RNase H, are essential for copying the single-stranded RNA genome found in virions into the double-stranded DNA that is inserted into the host genome by IN
Metals and ions: Mg2+ (optimal RNase H activity is obtained in the presence of one Mg2+ and one Mn2+); Mn2+ (optimal RNase H activity is obtained in the presence of one Mg2+ and one Mn2+)
Inhibitors (-): 2'-deoxy-4'-ethyl-3,4-dihydrothymidine; 2'-deoxy-4'-ethynyl-2-fluoroadenosine; 2'-deoxy-4'-methyl-3,4-dihydrothymidine; 2,7-dihydroxy-4-isopropylcyclohepta-2,4,6-trienone (2,7-dihydroxy-4-1(methylethyl)-2,4,6-cycloheptatrien-1-one, or beta-thujaplicinol, is not candidate therapeutics because it is cytotoxic); 3,4-dihydroxy-N'-[(E)-(2-methoxynaphthalen-1-yl)methylidene]benzohydrazide (specific inhibitor of reverse transcriptase RNase H activity (IC50 value is about 0.5 microM) and has relatively limited activity against the DNA polymerase activity of reverse transcriptase. It is non-cytotoxic and inhibits the replication of a variety of drug-resistant HIV-1 reverse transcriptase mutants); 4-[5-benzoylamino) thien-2-yl]-2,4-dioxobutanoic acid (inhibits RNase H by binding to the active site and chelating the essential Mg2+); 5-chloro-2-hydroxyisoquinoline-1,3(2H,4H-dione) (is not candidate therapeutics because it is cytotoxic); BPH218 (potent inhibitor of ATP-mediated phosphorolytic excision of 3'-terminal zidovudine 5'-monophosphate (in vitro IC50 value is about 2 microM)); N-(4-tert-butylbenzoyl)-2-hydroxy-1-naphthaldehyde hydrazone (reasonable potency. Bifunctional inhibitor of HIV-1 reverse transcriptase, it inhibits both the reverse transcriptase DNA polymerase and RNase H activities of the enzyme with similar potency (IC50 is about 3 microM)); [(4-chlorophenyl) hydrazono] propanedioic acid (inhibits the RNase H of HIV-1 reverse transcriptase with potency similar to that of N-(4-tert-butylbenzoyl)-2-hydroxy-1-naphthaldehyde hydrazone. It is specific for RNase H and does not inhibit the DNA polymerase activity of reverse transcriptase. Inhibits RNase H by binding to the active site and chelating the essential Mg2+)
IC50: 0.0005 mM for 3,4-dihydroxy-N'-[(E)-(2-methoxynaphthalen-1-yl)methylidene]benzohydrazide (IC50 value is about 0.5 microM); 0.002 mM for BPH218 (in vitro IC50 value is about 2 microM); 0.003 mM for N-(4-tert-butylbenzoyl)-2-hydroxy-1-naphthaldehyde hydrazone (IC50 is about 3 microM)
Subunits: reverse transcriptase is a heterodimer. The larger subunit, p66, contains the active sites for both of the enzymatic activities of reverse transcriptase (polymerase and RNase H), the smaller subunit has a structural role
Crystal structure: crystal structures of full-length HIV-1 reverse transcriptase with a DNA/DNA or RNA/DNA substrate show a distance of about 60 A between the polymerase active site and the RNase H active site
Application: drug development (viruses deficient in RNase H activity are non-infectious making RNase H an interesting target for anti-HIV inhibitors)
Names used: RNase H (reverse transcriptase domain)

Rigby, S.T.; Rose, A.E.; Hanson, M.N.; Bambara, R.A. Mechanism analysis indicates that recombination events in HIV-1 initiate and complete over short distances, explaining why recombination frequencies are similar in different sections of the genome (2009), J. Mol. Biol., 388, 30-47.
Organisms: Human immunodeficiency virus 1
Natural substrates and products: using specially designed RNA and DNA transfer substrates in vitro to determine how individual invasion sites contribute to the invasion-mediated mechanism of strand transfer, with specific focus on the limits and influences on the apparently crucial intermediate step of hybrid propagation. Investigation of the roles of the RNase H activities of reverse transcriptase and the strand-exchange properties of nucleocapsid protein (NC)
Variants: E478Q (mutant lacks RNase H function)
Names used: reverse transcriptase ribonuclease H; RNase H

Beilhartz, G.L.; Wendeler, M.; Baichoo, N.; Rausch, J.; Le Grice, S.; Goette, M. HIV-1 Reverse Transcriptase Can Simultaneously Engage Its DNA/RNA Substrate at Both DNA Polymerase and RNase H Active Sites: Implications for RNase H Inhibition (2009), J. Mol. Biol., 388, 462-474.
Organisms: Human immunodeficiency virus 1
Substrates and products: DNA-RNA hybrid + H2O -> ?
Metals and ions: Mg2+ (binding of beta-thujaplicinol requires divalent metal ions)
Inhibitors (-): beta-thujaplicinol; Phosphonoformic acid (inhibits both the polymerase and the RNase H activities)
IC50: Y5014-(phenylcarbonyl)-L-Phe mutant, the IC50 value is above 300 microM; 0.000308 mM for beta-thujaplicinol (wild-type); 0.000356 mM for beta-thujaplicinol (Y501W mutant); 0.000386 mM for beta-thujaplicinol (Y5014-azido-L-Phe mutant); 0.00047 mM for beta-thujaplicinol (Y501F mutant)
Variants: Y5014-(phenylcarbonyl)-L-Phe (inserting a benzophenone into the RNase H primer grip (p66501BpF/p51 reverse transcriptase) creates an enzyme that is resistant to beta-thujaplicinol at inhibitor concentrations as high as 300 microM); Y5014-azido-L-Phe (nonnatural amino acid substitution introducing an azido function); Y501F (site-directed mutagenesis. IC50 for beta-thujaplicinol is comparable to wild-type value); Y501W (site-directed mutagenesis. IC50 for beta-thujaplicinol is comparable to wild-type value)
Names used: ribonuclease H; RNase H (HIV-1 reverse transcriptase possesses DNA polymerase and RNase H activities)

Bokesch, H.R.; Wamiru, A.; Le Grice, S.F.; Beutler, J.A.; McKee, T.C.; McMahon, J.B. HIV-1 ribonuclease H inhibitory phenolic glycosides from Eugenia hyemalis (2008), J. Nat. Prod., 71, 1634-1636.
Organisms: Human immunodeficiency virus 1
Inhibitors (-): hyemaloside A (isolated from the evergreen tree Eugenia hyemalis); hyemaloside B (isolated from the evergreen tree Eugenia hyemalis); hyemaloside C (isolated from the evergreen tree Eugenia hyemalis)
IC50: IC50 more than 18 microM for hyemaloside B; 0.00119 mM for hyemaloside C; 0.00146 mM for hyemaloside A
Names used: HIV-1 ribonuclease H

Yu, F.; Liu, X.; Zhan, P.; De Clercq, E. Recent advances in the research of HIV-1 RNase H inhibitors (2008), Mini Rev. Med. Chem., 8, 1243-1251.
Organisms: Human immunodeficiency virus 1
Substrates and products: CGK1 + H2O -> ? (RNase H substrate CGK1 is obtained by annealing 5'-cap-labelled R1 5'-m7Gppp*GmAAUACUCAAGCUAUGCAUC-3' with DNA oligonucleotide D1. The RNA oligonucleotide is blocked at the 5' end by adding a guanosyl-5'-5'-guanosine triphosphate cap structure); DNA-RNA duplex + H2O -> ?; single-stranded RNA + H2O -> ?
Metals and ions: Mg2+ (only binds to the RNase H active site); Mn2+ (binds to the active sites of both polymerase and RNase H); metal ions are cofactors for the catalytic activities of HIV-1 RNase H domains
Inhibitors (-): (2E)-2-[(4-chlorophenyl)hydrazono]propanoic acid (4-chlorophenylhydrazone of pyruvic acid, shows poor inhibitory activity against HIV-1 RNase H because of the storage of one or two carboxylic acid moieties); (2Z)-2-hydroxy-4-oxopent-2-enoic acid; 1,3,4,5-tetragalloylapiitol (extracted from the plant Hylodendron gabunense, also inhibitory effective against HIV-2 RNase H); 1,4-Naphthoquinone; 1-(4-chlorophenyl)-2-(1-methylethylidene)hydrazine (4-chlorophenylhydrazone of acetone, shows poor inhibitory activity against HIV-1 RNase H because of the storage of one or two carboxylic acid moieties); 2,7-dihydroxy-4-isopropylcyclohepta-2,4,6-trienone (beta-thujaplicinol, tropolone derivative. Inhibitory activity against both HIV-1 RNase H and Escherichia coli RNase H at a concentration of 0.2 microM and 50 microM respectively); 2-amino-12-ethyl-7-(1-hydroxypropyl)-8-methylindolizino[1,2-b]quinolin-9(11H)-one (mappicine analogue); 2-aminoisoquinoline-1,3(2H,4H)-dione; 2-chloro-7-(2-cyclohexyl-1-hydroxyethyl)-8-methyl-12-propylindolizino[1,2-b]quinolin-9(11H)-one (mappicine analogue); 2-hydroxyisoquinoline-1,3(2H,4H)-dione (best inhibitor with high selectivity and activity); 2-methoxyisoquinoline-1,3(2H,4H)-dione; 3'-azido-3'-deoxythymidine 5'-(dihydrogen phosphate) (inhibits RNase H in vitro, but is not selectively active against RNase H. Does not exhibit inhibitory activity against RNase H in the HIV-1 replication process); 3-[(E)-[4-[(E)-2-carboxyethenyl]phenyl]diazenyl]-7-[([6-[(E)-[4-[(E)-2-carboxyethenyl]phenyl]diazenyl]-5-hydroxy-7-sulfonatonaphthalen-2-yl]carbamoyl)amino]-4-hydroxynaphthalene-2-sulfonate; 4-[1-(4-fluorobenzyl)-1H-pyrrol-2-yl]-2,4-dioxobutanoic acid (L-731,988); 4-[5-(benzoylamino)tien-2-yl]-2,4-dioxobutanoic acid (diketo acid derivative); 5-chloro-2-hydroxyisoquinoline-1,3(2H,4H)-dione; acetylshikonin (inhibits weakly); alpha-thujaplicin (tropolone derivative); ardimerin digallate (from natural plant of Ardisia japonica); beta-thujaplicin (tropolone derivative); deoxyshikonin (inhibits weakly); Dextran sulfate (inhibits RNase H in vitro, but is not selectively active against RNase H. Does not exhibit inhibitory activity against RNase H in the HIV-1 replication process); dihydroxy benzoyl naphthyl hydrazone (also have inhibitory activity against drug-resistant HIV-1 RT variants Y181C RT and Y188l RT. NNRTI Efavirenz shows no inhibitory effect under the same conditions); ethyl (5E)-6-[1-(4-fluorobenzyl)-1H-pyrrol-2-yl]-2,4-dioxohex-5-enoate (RDS 1643, good selectivity and high potency in enzyme and cell culture assay); gamma-thujaplicin (tropolone derivative); heparin (inhibits RNase H in vitro, but is not selectively active against RNase H. Does not exhibit inhibitory activity against RNase H in the HIV-1 replication process); illimaquinone (inhibits RNase H in vitro, but is not selectively active against RNase H. Does not exhibit inhibitory activity against RNase H in the HIV-1 replication process); juglone (poor inhibitory activity); manicol (tropolone derivative. Inhibitory activity against both HIV-1 RNase H and Escherichia coli RNase H at a concentration of 1.5 microM and 40 microM respectively); summary of HIV-1 RNase H inhibitors. Ardimerin has no inhibitory activity against HIV-1 RNase H because of the absence of galloyl unit. Oligonucleotide with 35 base pairs based on the G-quartet inhibits the RNase H and the polymerase. Different oligonucleotides with structural characters of hairpins and dumbbells: 1R4RR4, 2R4RR4, 3R4RR4, 4D4RD4, 5R4D4R, 6R6RR6, 7R6RR6, 8nicked dumbbell, and 9ligared dumbbell. Effective, they do not inhibit the polymerase and RNase H of Mammalia; N-(4-tert-butylbenzoyl)-2-hydroxy-1-naphthaldehyde hydrazone (phenylhydrazone derivative. Inhibits RNase H in vitro, but is not selectively active against RNase H. Exhibits inhibitory activity against RNase H in the HIV-1 replication process); naphthazarin (inhibits weakly); Plumbagin (poor inhibitory activity); shikometabolin C (inhibits weakly)
Inhibitors (-): shikometabolin D (inhibits weakly); shikonin (inhibits weakly); tert-butyl [7-(1-hydroxypropyl)-8-methyl-9-oxo-12-(trimethylsilyl)-9,11-dihydroindolizino[1,2-b]quinolin-2-yl]carbamate (mappicine analogue); tropolone; vitamin K6; [(4-chlorophenyl)hydrazono]propanedioic acid (inhibits by directly chelating Mg2+)
IC50: IC50 values of different oligonucleotides with structural characters of hairpins and dumbbells: 0.000500 mM for oligonucleotide with 35 base pairs based on the G-quartet motif, 0.0258 mM for 1R4RR4, 0.0262 mM for 2R4RR4, 0.0693 mM for 3R4RR4, 0.0078 mM for 6R6RR6, 0.0297 mM for 7R6RR6, 0.0404 mM for 8nicked dumbbell, and 0.0033 mM for 9ligared dumbbell. IC50 value is much higher than 100 microM for 4D4RD4 and 5R4D4R. [(4-chlorophenyl)hydrazono] propanedioic acid shows an IC50 value of 3 microM against polymerase-independent RNase H activity. Its activity against HIV-1 RNase H in vivo and toxicity in cell culture or in vivo still need to be investigated. IC50 0.0013 mM for 3,7-dihydroxy-tropolone, monosubstituted, and 0.0047 mM for 3,7-dihydroxy-tropolone, unsubstituted; 0.00024 mM for 1,3,4,5-tetragalloylapiitol (also inhibitory effective against HIV-2 RNase H with an IC50 value of 0.13 microM. Poor selectivity against human RNase H with an IC50 value of 1.5 microM); 0.00038 mM for 5-chloro-2-hydroxyisoquinoline-1,3(2H,4H)-dione (inhibits the isolated HIV RNase H domain); 0.00043 mM for 2-hydroxyisoquinoline-1,3(2H,4H)-dione (inhibits the isolated HIV RNase H domain in the assay using CGK1 as substrate); 0.0005 mM for dihydroxy benzoyl naphthyl hydrazone; 0.0006 mM for 2-hydroxyisoquinoline-1,3(2H,4H)-dione (using CGK1 as substrate); 0.00065 mM for dihydroxy benzoyl naphthyl hydrazone (drug-resistant HIV-1 reverse transcriptase variant Y181C reverse transcriptase); 0.001 mM for 2-hydroxyisoquinoline-1,3(2H,4H)-dione (in another assay, using poly(dC:rG) as a template, without inhibitory effect against Escherichia coli RNase H); 0.0012 mM for dihydroxy benzoyl naphthyl hydrazone (drug-resistant HIV-1 reverse transcriptase variant Y188l reverse transcriptase); 0.0015 mM for ardimerin digallate (without inhibiting both human and Escherichia coli RNase H at a concentration of 200 microM/l); 0.0032 mM for 4-[5-(benzoylamino)tien-2-yl]-2,4-dioxobutanoic acid (HIV-1 RNase H inhibitor, which inhibits the HIV-1 RNase H as part of HIV-reverse transcriptase without influencing the activity of HIV-1-dependent RNA and DNA polymerase); 0.0047 mM for 4-[5-(benzoylamino)tien-2-yl]-2,4-dioxobutanoic acid (isolated HIV-RNAse H domain); 0.0095 mM for 1,4-Naphthoquinone; 0.013 mM for ethyl (5E)-6-[1-(4-fluorobenzyl)-1H-pyrrol-2-yl]-2,4-dioxohex-5-enoate
Variants: K103N/Y181C (non-nucleoside reverse transcriptase inhibitor (NNRTI) resistant mutant); V106A/Y181C (non-nucleoside reverse transcriptase inhibitor (NNRTI) resistant mutant)
Application: drug development (development of anti-HIV agents which can be used alone or in the combination with other HIV inhibitors in AIDS chemotherapy)
Names used: RNase H

Dash, C.; Scarth, B.J.; Badorrek, C.; Goette, M.; Le Grice, S.F. Examining the ribonuclease H primer grip of HIV-1 reverse transcriptase by charge neutralization of RNA/DNA hybrids (2008), Nucleic Acids Res., 36, 6363-6371.
Organisms: Human immunodeficiency virus 1
Variants: single methylphosphonate substitutions of the RNase H primer grip
Names used: ribonuclease H; RNase H

Li, N.; Wang, Y.; Pothukuchy, A.; Syrett, A.; Husain, N.; Gopalakrisha, S.; Kosaraju, P.; Ellington, A.D. Aptamers that recognize drug-resistant HIV-1 reverse transcriptase (2008), Nucleic Acids Res., 36, 6739-6751.
Organisms: Human immunodeficiency virus 1
Protein: gag-pol (P03366)
Variants: mutations in the polymerase domain can affect RNase H activity by affecting the position of the template-primer or the structure of the RNase H domain itself. Aptamer inhibition of RNase H activity. Aptamer 12.01 and Aptamer M302 at varying concentrations (0, 50, 200, 1000 nM) are incubated with radiolabeled primer and an RNA template. Aptamers do not inhibit the RNase H activity of wild-type HIV-1 reverse transcriptase
Names used: RNase H (wild-type HIV-1 reverse transcriptase has both DNA polymerase activity and RNase H activity)

Post, K.; Kankia, B.; Gopalakrishnan, S.; Yang, V.; Cramer, E.; Saladores, P.; Gorelick, R.J.; Guo, J.; Musier-Forsyth, K.; Levin, J.G. Fidelity of plus-strand priming requires the nucleic acid chaperone activity of HIV-1 nucleocapsid protein (2009), Nucleic Acids Res., 37, 1755-1766.
Organisms: Human immunodeficiency virus 1
Natural substrates and products: during minus-strand DNA synthesis, RNase H degrades viral RNA sequences, generating potential plus-strand DNA primers
Variants: E478Q (RNase H-minus reverse transcriptase mutant. Comparison of the time course of 591R priming activity with wild type reverse transcriptase or an RNase H-minus reverse transcriptase mutant (E478Q) in the presence and absence of HIV-1 nucleocapsid protein (NC) to probe RNase H function)
Names used: RNase H

Lee, J.S.; Hattori, M.; Kim, J. Inhibition of HIV-1 protease and RNase H of HIV-1 reverse transcriptase activities by long chain phenols from the sarcotestas of Ginkgo biloba (2008), Planta Med., 74, 532-534.
Organisms: Human immunodeficiency virus 1
Inhibitors (-): 2-hydroxy-6-pentadecylbenzoic acid (isolated from the CH2Cl2 extracts of the sacrotestas of Ginkgo biloba); 2-hydroxy-6-[(8Z)-pentadec-8-en-1-yl]benzoic acid (isolated from the CH2Cl2 extracts of the sacrotestas of Ginkgo biloba); 2-[(10Z)-heptadec-10-en-1-yl]-6-hydroxybenzoic acid (isolated from the CH2Cl2 extracts of the sacrotestas of Ginkgo biloba); 3-pentadecylphenol (isolated from the CH2Cl2 extracts of the sacrotestas of Ginkgo biloba); 3-tridecylphenol (isolated from the CH2Cl2 extracts of the sacrotestas of Ginkgo biloba); 3-[(10Z)-heptadec-10-en-1-yl]phenol (isolated from the CH2Cl2 extracts of the sacrotestas of Ginkgo biloba); 3-[(8Z)-pentadec-8-en-1-yl]phenol (isolated from the CH2Cl2 extracts of the sacrotestas of Ginkgo biloba); 5-tridecylbenzene-1,3-diol (isolated from the CH2Cl2 extracts of the sacrotestas of Ginkgo biloba); 5-[(8Z)-pentadec-8-en-1-yl]benzene-1,3-diol (isolated from the CH2Cl2 extracts of the sacrotestas of Ginkgo biloba); illimaquinone
IC50: the IC50 values for 3-[(8Z)-pentadec-8-en-1-yl]phenol, 3-[(10Z)-heptadec-10-en-1-yl]phenol, 3-tridecylphenol, 3-pentadecylphenol, 5-[(8Z)-pentadec-8-en-1-yl]benzene-1,3-diol, and 5-tridecylbenzene-1,3-diol are above 200 microM; 0.0337 mM for 2-hydroxy-6-[(8Z)-pentadec-8-en-1-yl]benzoic acid; 0.05 mM for illimaquinone; 0.0585 mM for 2-[(10Z)-heptadec-10-en-1-yl]-6-hydroxybenzoic acid; 0.1703 mM for 2-hydroxy-6-pentadecylbenzoic acid
Names used: RNase H